Organism: Homo sapiens
Source: scConnect, family

Members (18):
1. GRIA1, GRIA2, GRIA3, GRIA4, GRID1, GRID2, GRIK1, GRIK2, GRIK3, GRIK4, GRIK5, GRIN1, GRIN2A, GRIN2B, GRIN2C, GRIN2D, GRIN3A, GRIN3B

Category: Ionotropic glutamate receptors